Pathway: L-isoleucine biosynthesis
Organism: Gillisella ampelina (strain ATCC BAA-846 / DSM 112012 / S4) (Agrobacterium vitis)

Class: Amino-acid biosynthesis

Sub-pathway: L-isoleucine from 2-oxobutanoate
Step 2 of 4: Ketol-acid reductoisomerase (NADP(+)), gene ilvC (Avi_2778), UniProt B9JXM6, EC 1.1.1.86
  (2R)-2,3-dihydroxy-3-methylbutanoate + NADP(+) = (2S)-2-acetolactate + NADPH + H(+) [RHEA:22068]
  (2R,3R)-2,3-dihydroxy-3-methylpentanoate + NADP(+) = (S)-2-ethyl-2-hydroxy-3-oxobutanoate + NADPH + H(+) [RHEA:13493]
  Cofactors: Mg(2+)
  Function: Involved in the biosynthesis of branched-chain amino acids (BCAA). Catalyzes an alkyl-migration followed by a ketol-acid reduction of (S)-2-acetolactate (S2AL) to yield (R)-2,3-dihydroxy-isovalerate. In the isomerase reaction, S2AL is rearranged via a Mg-dependent methyl migration to produce 3-hydroxy-3-methyl-2-ketobutyrate (HMKB). In the reductase reaction, this 2-ketoacid undergoes a metal-dependent reduction by NADPH to yield (R)-2,3-dihydroxy-isovalerate.
  Evidence for the pathway: by sequence model
Step 3 of 4: Dihydroxy-acid dehydratase, gene ilvD (Avi_2414), UniProt B9JWU3, EC 4.2.1.9
  (2R)-2,3-dihydroxy-3-methylbutanoate => 3-methyl-2-oxobutanoate + H2O [RHEA:24809]
  (2R,3R)-2,3-dihydroxy-3-methylpentanoate => (S)-3-methyl-2-oxopentanoate + H2O [RHEA:27694]
  Cofactors: [2Fe-2S] cluster, Mg(2+)
  Evidence for the pathway: by sequence model
